Prpf31 (MGI:MGI:1916238)
Organism: Mus musculus
Type: Gene Ontology causal activity model

Annotated activities:
- Prpf31 acts causally upstream of or within mRNA splicing, via spliceosome [PMID 11867543]
- Prpf31 acts causally upstream of or within spliceosomal tri-snRNP complex assembly [PMID 11867543]
- Prpf31 has ribonucleoprotein complex binding [PMID 11867543]
Other statements:
- Prpf31 (located in Cajal body) [PMID 11867543]
- Prpf31 (located in nuclear speck) [PMID 11867543]
- Prpf31 (part of U4/U6 x U5 tri-snRNP complex) [PMID 11867543]